# Sudden Cardiac Arrest
Organism: Homo sapiens
Source: DisGeNet, disease

Members (5):
- DSP, LMNA, MYBPC3, TMEM43, TNNT2